MNXR187255: reaction in the MetaNetX namespace

Reaction: H2O2 + 2 e(-) = 2 H2O
Not balanced or not checked.
Compounds:
- H2O2 (MNXM732620; chebi:16240), H2O2, charge 0, SMILES [H]OO[H]
- e(-) (MNXM861; chebi:10545)
- H2O (WATER; mnx:WATER), H2O, charge 0, SMILES [H]O[H]

The same reaction in each source database:
- ModelSEED rxn47080: H2O2 + 2 H+ + 2 e- = 2 H2O
